The proposed mechanisms of NEAT1 action in cancer
Long Non-coding RNA NEAT1: A Novel Target for Diagnosis and Therapy in Human Tumors. Peixin Dong, et al. Front Genet. 2018;9:471. PMC6196292, F4

The proposed mechanisms of NEAT1 action in cancer. The diagram illustrates signaling events upstream and downstream of NEAT1 in cancer. The EGFR-STAT3/NF-κB signaling pathway is a critical triggering mechanism upstream of NEAT1, which inhibits cell cycle arrest and apoptosis, but promotes migration, invasion, metastasis, epithelial-to-mesenchymal transition, stem cell-like phenotype, chemoresistance and radioresistance, through at least three major mechanisms: (i) NEAT1 functions as a scaffold RNA molecule by interacting with EZH2 (a subunit of the polycomb repressive complex) to influence the expression of downstream effectors of EZH2, (ii) NEAT1 acts as a miRNA sponge to antagonize the interactions between multiple tumor suppressor miRNAs and target mRNAs, and (iii) NEAT1 suppresses the expression of miR-129 by promoting the DNA methylation of the miR-129 promoter.

Possible Homo sapiens genes, matched automatically to the figure's text: STAT3, EGFR, NEAT1, EZH2, MIR613
Possible Mus musculus genes, matched automatically to the figure's text: Stat3, Egfr, Neat1, Ezh2, Mir129, Mir218
